L-Valine_biomass (cpd29817) in ModelSEED biochemistry

Formed in:
- L-Valyl-tRNA(Val) <=> tRNA(Val) + L-Valine_biomass (rxn31121)
- L-Valine <=> L-Valine_biomass (rxn34282)